Possible Homo sapiens genes, matched automatically to the figure's text: NCOR1, TLR4, LRP5, PCSK9, SPP1, ITGAV, CD44

Caption: Mechanisms of macrophage in atherosclerosis. (a) The macrophage nuclear receptor corepressor NCOR1 mitigates atherosclerosis progression by suppressing the expression of peroxisome proliferator-activated receptor γ (PPARγ) target genes. By using myeloid-specific NCOR1 knockout mice crossed with low density lipoprotein receptor (Ldlr) knockout mice, we observed that deleting macrophage NCOR1 enhances foam cell formation, increases the expression of proinflammatory cytokines, and leads to larger atherosclerotic lesions with a more extensive necrotic core. (b) Macrophages are essential immune cells responsible for clearing pathogens and cellular debris. In atherosclerosis, they ingest low-density lipoprotein (LDL), transforming into foam cells that drive inflammatory responses. PCSK9 and LRP5 are involved in the formation of foam cells and the accumulation of lipids. Moreover, PCSK9 influences inflammation by modulating the TLR4 pathway. (c) Retained LDL and other modified LDL particles are primarily taken up in large quantities by macrophages via scavenger receptors (SRs, such as SR-A), leading to foam cell formation. The accumulation of these foam cells expands the lipid core within plaques, a key contributor to plaque vulnerability and rupture. (d) Macrophages are essential immune cells. In the perivascular adipose tissue (PVAT) of the coronary artery, accumulation of SPP1+ macrophages is associated with atherosclerosis and promotes fibrosis. These SPP1+ macrophages secrete osteopontin (OPN), which interacts with CD44 and integrins on fibrotic adipocyte precursors. This interaction stimulates the migration and proliferation of these precursors, thereby exacerbating PVAT fibrosis
Paper: Advancements in macrophage research for cardiovascular disease. Meiling Cao, et al. Front Physiol. 2025;16(NA). PMC12391810, F3
Pathway figure: Macrophage in atherosclerosis
